Reaction: Cytoplasmic O antigen group O:18 repeat unit on undecaprenyl diphosphate carrier (MNXM1094357) [side 1] = Cytoplasmic O antigen group O:18 repeat unit on undecaprenyl diphosphate carrier (MNXM1094357) [side 2]
Mass and charge balanced. Transport between compartments.
Compounds:
- Cytoplasmic O antigen group O:18 repeat unit on undecaprenyl diphosphate carrier (MNXM1094357; biggM:udcdpgalnac_a13_gal_b1_3_b13_gal_a12)

The same reaction in each source database:
- BiGG: Cytoplasmic O antigen group O:18 repeat unit on undecaprenyl diphosphate carrier [periplasm] = Cytoplasmic O antigen group O:18 repeat unit on undecaprenyl diphosphate carrier [cytosol]

Names: Oag factor 50 flippase

Source identifiers: BiGG OA50F
MetaNetX MNXR159997
